Gabarap (MGI:MGI:1861742)
Organism: Mus musculus
Type: Gene Ontology causal activity model

Annotated activities:
- Gabarap has microtubule binding [PMID 10899939]
- Gabarap acts causally upstream of or within microtubule cytoskeleton organization [PMID 10899939]
- Gabarap has protein binding; input Atg7 [PMID 11890701]
- Gabarap has protein binding; input Retreg1 [PMID 34338405]
- Gabarap has protein binding [PMID 10900017]
Other statements:
- Gabarap (located in Golgi apparatus) [PMID 11146101]
- Gabarap (located in actin cytoskeleton) [PMID 10899939]
- Gabarap (located in lysosome) [PMID 11146101]
- Gabarap (located in plasma membrane) [PMID 10900017]
- Gabarap (located in smooth endoplasmic reticulum) [PMID 11146101]
- Gabarap (located in sperm midpiece) [PMID 22033522]
- Gabarap (part of microtubule associated complex) [PMID 10899939]